RHEA:23452: deoxynucleoside kinase

Enzyme classification: EC 2.7.1.145, deoxynucleoside kinase; EC 2.7.1.76, deoxyadenosine kinase
Equation: 2'-deoxyadenosine + ATP = dAMP + ADP + H(+)
Left side:
- 2'-deoxyadenosine: CHEBI:17256; formula C10H13N5O3, charge 0; SMILES Nc1ncnc2c1ncn2[C@H]1C[C@H](O)[C@@H](CO)O1
- ATP [ATP(4−)]: CHEBI:30616; formula C10H12N5O13P3, charge -4; SMILES Nc1ncnc2c1ncn2[C@@H]1O[C@H](COP(=O)([O-])OP(=O)([O-])OP(=O)([O-])[O-])[C@@H](O)[C@H]1O
Right side:
- dAMP [2'-deoxyadenosine 5'-monophosphate(2−)]: CHEBI:58245; formula C10H12N5O6P, charge -2; SMILES Nc1ncnc2c1ncn2[C@H]1C[C@H](O)[C@@H](COP(=O)([O-])[O-])O1
- ADP [ADP(3−)]: CHEBI:456216; formula C10H12N5O10P2, charge -3; SMILES Nc1ncnc2c1ncn2[C@@H]1O[C@H](COP(=O)([O-])OP(=O)([O-])[O-])[C@@H](O)[C@H]1O
- H(+) [hydron]: CHEBI:15378; formula H, charge 1; SMILES [H+]
Reaction SMILES (left to right): NC1=C2N=CN([C@H]3C[C@H](O)[C@@H](CO)O3)C2=NC=N1.NC1=NC=NC2=C1N=CN2[C@@H]1O[C@H](COP(=O)([O-])OP(=O)([O-])OP(=O)([O-])[O-])[C@@H](O)[C@H]1O>>NC1=NC=NC2=C1N=CN2[C@H]1C[C@H](O)[C@@H](COP(=O)([O-])[O-])O1.NC1=NC=NC2=C1N=CN2[C@@H]1O[C@H](COP(=O)([O-])OP(=O)([O-])[O-])[C@@H](O)[C@H]1O.[H+]
Status: approved, chemically balanced.
Gene Ontology function: GO:0004136 deoxyadenosine kinase activity
Cross-references: MetaCyc DEOXYADENOSINE-KINASE-RXN; Reactome R-HSA-109624.6; KEGG R02089
Specific form of: a 2'-deoxyribonucleoside + ATP = a 2'-deoxyribonucleoside 5'-phosphate + ADP + H(+) (RHEA:12140)

Enzymes curated in Swiss-Prot (14 proteins, 10 organisms):
- Dictyostelium discoideum (Social amoeba): dak, Deoxyadenosine kinase (Q54YL2; experimental; PMID:17448496)
- Gallus gallus (Chicken): DCK2, Deoxycytidine kinase 2 (Q5ZJM7; experimental; PMID:27906638); DCK, Deoxycytidine kinase (Q5ZMF3; experimental; PMID:27906638)
- Homo sapiens (Human): DCK, Deoxycytidine kinase (P27707; experimental; PMID:18377927, PMID:19159229, PMID:1996353); DGUOK, Deoxyguanosine kinase, mitochondrial (Q16854; experimental; PMID:17073823, PMID:8692979, PMID:8706825)
- Mus musculus (Mouse): Dck, Deoxycytidine kinase (P43346; experimental; PMID:7929097); Dguok, Deoxyguanosine kinase, mitochondrial (Q9QX60; experimental; PMID:10455141)
- Xenopus laevis (African clawed frog): dck.1.L, Deoxycytidine kinase 1 (A0A1L8HV70; experimental; PMID:27906638); dck.2, Deoxycytidine kinase 2 (Q6DD33; experimental; PMID:27906638)
- Bacillus subtilis (strain 168): dck, Deoxyadenosine/deoxycytidine kinase (P37529)
- Bos taurus (Bovine): DCK, Deoxycytidine kinase (Q3MHR2; by similarity)
- Lactobacillus acidophilus (strain ATCC 700396 / NCK56 / N2 / NCFM): LBA1949, Deoxyadenosine kinase (P0C1F9)
- Lactobacillus johnsonii (strain CNCM I-12250 / La1 / NCC 533): LJ_1824, Deoxyadenosine kinase (Q74HC3)
- Rattus norvegicus (Rat): Dck, Deoxycytidine kinase (P48769; by similarity)

Literature: PMID:9461577, PMID:10692477, PMID:17448496
